A KEGG ortholog group

[Diseases]
- Hereditary spastic paraplegia (H00266)
- Early infantile epileptic encephalopathy (H00606)
- Hypomyelinating leukodystrophy (H00679)
- Lung-brain developmental disorder (H03101)

[Functional classification]
- KEGG Orthology (KO) > Brite Hierarchies > Protein families: signaling and cellular processes > Transporters
- Transporters > Other transporters > Pores ion channels

The ortholog described above: calcium permeable stress-gated cation channel
KEGG ortholog K21989
Symbol: TMEM63, CSC1

[Genes in model organisms]
- Homo sapiens (human): TMEM63B, TMEM63C, TMEM63A
- Mus musculus (house mouse): Tmem63a, Tmem63c, Tmem63b
- Drosophila melanogaster (fruit fly): Tmem63
- Saccharomyces cerevisiae (budding yeast): SPO75, CSC1, RSN1, PHM7
- Arabidopsis thaliana (thale cress): AT1G10090, AT1G11960, ERD4, AT1G32090, RXW8, AT1G62320, AT1G69450, HYP1, AT3G21620, AT3G54510, AT4G02900, AT4G04340, AT4G15430, AT4G22120
- Rattus norvegicus (rat): Tmem63a, Tmem63c, Tmem63b
- Danio rerio (zebrafish): tmem63c, tmem63ba, tmem63a
- Schizosaccharomyces pombe (fission yeast): rsn1, SPOM_SPAC24H6.13, SPOM_SPAC2G11.09
- Oryza sativa japonica (Japanese rice): 4325771, 4326412, 4333702, 4333968, 4338696, 4339808, 4342407, 4349511, 4352647, 4352878

[Cross-references]
- GO: 0005227
- TC: 1.A.17.5

[References]
- Zhao X et al. Co-expression of mouse TMEM63A, TMEM63B and TMEM63C confers hyperosmolarity activated ion currents in HEK293 cells. Cell Biochem Funct 34:238-41 (2016) doi:10.1002/cbf.3185
- Hou C et al. DUF221 proteins are a family of osmosensitive calcium-permeable cation channels conserved across eukaryotes. Cell Res 24:632-5 (2014) doi:10.1038/cr.2014.14
